# MMP9 (part 2 of 2)
Organism: Homo sapiens
Identifier: P14780
Protein name: Matrix metalloproteinase-9

Regulation collected from pathway and interaction resources:
FOSL1+JUND complex induces transcription of MMP9 [DoRothEA-A, ExTRI, GEREDB, NTNU.Curated, TFactS, TRRUST; PMID 10364303, 10817568, 10935492, 11060311, 11429784, 11498285, 11774399, 12032150, 12566242, 12618764, 14643899, 14984207, 15319566, 15605368, 15708369, 15777790, 15949416, 16014933, 16148153, 16317118, 16357172, 16554298, 16795041, 16835221, 17114644, 17382908, 17570325, 17572495, 17669387, 17897957, 18357389, 18661553, 18809380, 18823944, 18976709, 19455716, 19801842, 19962414, 20082219, 20085585, 20131957, 20527725, 20529870, 20564512, 20638438, 20816750, 21047770, 21238464, 21468574, 21474819, 21496113, 21940623, 21963718, 22514284, 22514348, 22610349, 22658256, 22879913, 22962576, 23161884, 23176293, 23508111, 23720741, 23969530, 24173318, 24479681, 8226872, 9136992, 9150367, 9488041, 9500201]
FOSL2+JUN complex induces transcription of MMP9 [DoRothEA-A, ExTRI, GEREDB, NTNU.Curated, TFactS, TRRUST; PMID 10364303, 10817568, 10935492, 11060311, 11429784, 11498285, 11774399, 12032150, 12566242, 12618764, 14643899, 14984207, 15319566, 15605368, 15708369, 15777790, 15949416, 16014933, 16148153, 16317118, 16357172, 16554298, 16795041, 16835221, 17114644, 17382908, 17570325, 17572495, 17669387, 17897957, 18357389, 18661553, 18809380, 18823944, 18976709, 19455716, 19801842, 19962414, 20082219, 20085585, 20131957, 20527725, 20529870, 20564512, 20638438, 20816750, 21047770, 21238464, 21468574, 21474819, 21496113, 21940623, 21963718, 22514284, 22514348, 22610349, 22658256, 22879913, 22962576, 23161884, 23176293, 23508111, 23720741, 23969530, 24173318, 24479681, 8226872, 9136992, 9150367, 9488041, 9500201]
FOSL2+JUNB complex induces transcription of MMP9 [DoRothEA-A, ExTRI, GEREDB, NTNU.Curated, TFactS, TRRUST; PMID 10364303, 10817568, 10935492, 11060311, 11429784, 11498285, 11774399, 12032150, 12566242, 12618764, 14643899, 14984207, 15319566, 15605368, 15708369, 15777790, 15949416, 16014933, 16148153, 16317118, 16357172, 16554298, 16795041, 16835221, 17114644, 17382908, 17570325, 17572495, 17669387, 17897957, 18357389, 18661553, 18809380, 18823944, 18976709, 19455716, 19801842, 19962414, 20082219, 20085585, 20131957, 20527725, 20529870, 20564512, 20638438, 20816750, 21047770, 21238464, 21468574, 21474819, 21496113, 21940623, 21963718, 22514284, 22514348, 22610349, 22658256, 22879913, 22962576, 23161884, 23176293, 23508111, 23720741, 23969530, 24173318, 24479681, 8226872, 9136992, 9150367, 9488041, 9500201]
FOSL2+JUND complex induces transcription of MMP9 [DoRothEA-A, ExTRI, GEREDB, NTNU.Curated, TFactS, TRRUST; PMID 10364303, 10817568, 10935492, 11060311, 11429784, 11498285, 11774399, 12032150, 12566242, 12618764, 14643899, 14984207, 15319566, 15605368, 15708369, 15777790, 15949416, 16014933, 16148153, 16317118, 16357172, 16554298, 16795041, 16835221, 17114644, 17382908, 17570325, 17572495, 17669387, 17897957, 18357389, 18661553, 18809380, 18823944, 18976709, 19455716, 19801842, 19962414, 20082219, 20085585, 20131957, 20527725, 20529870, 20564512, 20638438, 20816750, 21047770, 21238464, 21468574, 21474819, 21496113, 21940623, 21963718, 22514284, 22514348, 22610349, 22658256, 22879913, 22962576, 23161884, 23176293, 23508111, 23720741, 23969530, 24173318, 24479681, 8226872, 9136992, 9150367, 9488041, 9500201]
FOS+JUN complex induces transcription of MMP9 [DoRothEA-A, ExTRI, GEREDB, NTNU.Curated, TFactS, TRRUST; PMID 10364303, 10817568, 10935492, 11060311, 11429784, 11498285, 11774399, 12032150, 12566242, 12618764, 14643899, 14984207, 15319566, 15605368, 15708369, 15777790, 15949416, 16014933, 16148153, 16317118, 16357172, 16554298, 16795041, 16835221, 17114644, 17382908, 17570325, 17572495, 17669387, 17897957, 18357389, 18661553, 18809380, 18823944, 18976709, 19455716, 19801842, 19962414, 20082219, 20085585, 20131957, 20527725, 20529870, 20564512, 20638438, 20816750, 21047770, 21238464, 21468574, 21474819, 21496113, 21940623, 21963718, 22514284, 22514348, 22610349, 22658256, 22879913, 22962576, 23161884, 23176293, 23508111, 23720741, 23969530, 24173318, 24479681, 8226872, 9136992, 9150367, 9488041, 9500201]
FOS+JUNB complex induces transcription of MMP9 [DoRothEA-A, ExTRI, GEREDB, NTNU.Curated, TFactS, TRRUST; PMID 10364303, 10817568, 10935492, 11060311, 11429784, 11498285, 11774399, 12032150, 12566242, 12618764, 14643899, 14984207, 15319566, 15605368, 15708369, 15777790, 15949416, 16014933, 16148153, 16317118, 16357172, 16554298, 16795041, 16835221, 17114644, 17382908, 17570325, 17572495, 17669387, 17897957, 18357389, 18661553, 18809380, 18823944, 18976709, 19455716, 19801842, 19962414, 20082219, 20085585, 20131957, 20527725, 20529870, 20564512, 20638438, 20816750, 21047770, 21238464, 21468574, 21474819, 21496113, 21940623, 21963718, 22514284, 22514348, 22610349, 22658256, 22879913, 22962576, 23161884, 23176293, 23508111, 23720741, 23969530, 24173318, 24479681, 8226872, 9136992, 9150367, 9488041, 9500201]
FOS+JUND complex induces transcription of MMP9 [DoRothEA-A, ExTRI, GEREDB, NTNU.Curated, TFactS, TRRUST; PMID 10364303, 10817568, 10935492, 11060311, 11429784, 11498285, 11774399, 12032150, 12566242, 12618764, 14643899, 14984207, 15319566, 15605368, 15708369, 15777790, 15949416, 16014933, 16148153, 16317118, 16357172, 16554298, 16795041, 16835221, 17114644, 17382908, 17570325, 17572495, 17669387, 17897957, 18357389, 18661553, 18809380, 18823944, 18976709, 19455716, 19801842, 19962414, 20082219, 20085585, 20131957, 20527725, 20529870, 20564512, 20638438, 20816750, 21047770, 21238464, 21468574, 21474819, 21496113, 21940623, 21963718, 22514284, 22514348, 22610349, 22658256, 22879913, 22962576, 23161884, 23176293, 23508111, 23720741, 23969530, 24173318, 24479681, 8226872, 9136992, 9150367, 9488041, 9500201]
JUN complex induces transcription of MMP9 [DoRothEA-A, ExTRI, GEREDB, NTNU.Curated, TFactS, TRRUST; PMID 10364303, 10817568, 10935492, 11060311, 11429784, 11498285, 11774399, 12032150, 12566242, 12618764, 14643899, 14984207, 15319566, 15605368, 15708369, 15777790, 15949416, 16014933, 16148153, 16317118, 16357172, 16554298, 16795041, 16835221, 17114644, 17382908, 17570325, 17572495, 17669387, 17897957, 18357389, 18661553, 18809380, 18823944, 18976709, 19455716, 19801842, 19962414, 20082219, 20085585, 20131957, 20527725, 20529870, 20564512, 20638438, 20816750, 21047770, 21238464, 21468574, 21474819, 21496113, 21940623, 21963718, 22514284, 22514348, 22610349, 22658256, 22879913, 22962576, 23161884, 23176293, 23508111, 23720741, 23969530, 24173318, 24479681, 8226872, 9136992, 9150367, 9488041, 9500201]
JUNB complex induces transcription of MMP9 [DoRothEA-A, ExTRI, GEREDB, NTNU.Curated, TFactS, TRRUST; PMID 10364303, 10817568, 10935492, 11060311, 11429784, 11498285, 11774399, 12032150, 12566242, 12618764, 14643899, 14984207, 15319566, 15605368, 15708369, 15777790, 15949416, 16014933, 16148153, 16317118, 16357172, 16554298, 16795041, 16835221, 17114644, 17382908, 17570325, 17572495, 17669387, 17897957, 18357389, 18661553, 18809380, 18823944, 18976709, 19455716, 19801842, 19962414, 20082219, 20085585, 20131957, 20527725, 20529870, 20564512, 20638438, 20816750, 21047770, 21238464, 21468574, 21474819, 21496113, 21940623, 21963718, 22514284, 22514348, 22610349, 22658256, 22879913, 22962576, 23161884, 23176293, 23508111, 23720741, 23969530, 24173318, 24479681, 8226872, 9136992, 9150367, 9488041, 9500201]
JUNB+JUND complex induces transcription of MMP9 [DoRothEA-A, ExTRI, GEREDB, NTNU.Curated, TFactS, TRRUST; PMID 10364303, 10817568, 10935492, 11060311, 11429784, 11498285, 11774399, 12032150, 12566242, 12618764, 14643899, 14984207, 15319566, 15605368, 15708369, 15777790, 15949416, 16014933, 16148153, 16317118, 16357172, 16554298, 16795041, 16835221, 17114644, 17382908, 17570325, 17572495, 17669387, 17897957, 18357389, 18661553, 18809380, 18823944, 18976709, 19455716, 19801842, 19962414, 20082219, 20085585, 20131957, 20527725, 20529870, 20564512, 20638438, 20816750, 21047770, 21238464, 21468574, 21474819, 21496113, 21940623, 21963718, 22514284, 22514348, 22610349, 22658256, 22879913, 22962576, 23161884, 23176293, 23508111, 23720741, 23969530, 24173318, 24479681, 8226872, 9136992, 9150367, 9488041, 9500201]
JUND complex induces transcription of MMP9 [DoRothEA-A, ExTRI, GEREDB, NTNU.Curated, TFactS, TRRUST; PMID 10364303, 10817568, 10935492, 11060311, 11429784, 11498285, 11774399, 12032150, 12566242, 12618764, 14643899, 14984207, 15319566, 15605368, 15708369, 15777790, 15949416, 16014933, 16148153, 16317118, 16357172, 16554298, 16795041, 16835221, 17114644, 17382908, 17570325, 17572495, 17669387, 17897957, 18357389, 18661553, 18809380, 18823944, 18976709, 19455716, 19801842, 19962414, 20082219, 20085585, 20131957, 20527725, 20529870, 20564512, 20638438, 20816750, 21047770, 21238464, 21468574, 21474819, 21496113, 21940623, 21963718, 22514284, 22514348, 22610349, 22658256, 22879913, 22962576, 23161884, 23176293, 23508111, 23720741, 23969530, 24173318, 24479681, 8226872, 9136992, 9150367, 9488041, 9500201]
JUN+JUNB complex induces transcription of MMP9 [DoRothEA-A, ExTRI, GEREDB, NTNU.Curated, TFactS, TRRUST; PMID 10364303, 10817568, 10935492, 11060311, 11429784, 11498285, 11774399, 12032150, 12566242, 12618764, 14643899, 14984207, 15319566, 15605368, 15708369, 15777790, 15949416, 16014933, 16148153, 16317118, 16357172, 16554298, 16795041, 16835221, 17114644, 17382908, 17570325, 17572495, 17669387, 17897957, 18357389, 18661553, 18809380, 18823944, 18976709, 19455716, 19801842, 19962414, 20082219, 20085585, 20131957, 20527725, 20529870, 20564512, 20638438, 20816750, 21047770, 21238464, 21468574, 21474819, 21496113, 21940623, 21963718, 22514284, 22514348, 22610349, 22658256, 22879913, 22962576, 23161884, 23176293, 23508111, 23720741, 23969530, 24173318, 24479681, 8226872, 9136992, 9150367, 9488041, 9500201]
JUN+JUND complex induces transcription of MMP9 [DoRothEA-A, ExTRI, GEREDB, NTNU.Curated, TFactS, TRRUST; PMID 10364303, 10817568, 10935492, 11060311, 11429784, 11498285, 11774399, 12032150, 12566242, 12618764, 14643899, 14984207, 15319566, 15605368, 15708369, 15777790, 15949416, 16014933, 16148153, 16317118, 16357172, 16554298, 16795041, 16835221, 17114644, 17382908, 17570325, 17572495, 17669387, 17897957, 18357389, 18661553, 18809380, 18823944, 18976709, 19455716, 19801842, 19962414, 20082219, 20085585, 20131957, 20527725, 20529870, 20564512, 20638438, 20816750, 21047770, 21238464, 21468574, 21474819, 21496113, 21940623, 21963718, 22514284, 22514348, 22610349, 22658256, 22879913, 22962576, 23161884, 23176293, 23508111, 23720741, 23969530, 24173318, 24479681, 8226872, 9136992, 9150367, 9488041, 9500201]
RELA (Transcription factor p65) activates (majority of sources) or inhibits MMP9 [DoRothEA-A, ExTRI, GEREDB, HOCOMOCO, IntAct, KEGG, NTNU.Curated, ORegAnno, RegNetwork, TFactS, TRED, TRRUST, DoRothEA confidence A; PMID 10359016, 11060311, 11376631, 12105194, 12193473, 14600595, 14755547, 15086314, 15175338, 15536164, 15605368, 16014933, 16554298, 16687076, 17121934, 17158602, 17174275, 17186550, 17498959, 17590163, 17673602, 17922642, 18028425, 18056465, 18298869, 18357389, 18566231, 18567920, 18801463, 18843978, 19303700, 19454280, 19539355, 19616091, 19662350, 19783786, 20103608, 20332461, 21238464, 21502320, 21963718, 22587999, 23423566, 24755270, 7860222, 9500201, 9679762]
NFKB1 (Nuclear factor NF-kappa-B p105 subunit) activates (majority of sources) or inhibits MMP9 [DoRothEA-A, ExTRI, KEGG, ORegAnno, PAZAR, ReMap, RegNetwork, TRED, TRRUST, DoRothEA confidence A; PMID 10359016, 11060311, 11376631, 12105194, 12193473, 14600595, 14755547, 15175338, 15536164, 15605368, 16014933, 16687076, 17121934, 17158602, 17174275, 17186550, 17498959, 17673602, 17922642, 18056465, 18298869, 18357389, 18566231, 18567920, 18801463, 18843978, 19303700, 19454280, 19539355, 19662350, 19783786, 20103608, 20332461, 21963718, 7860222, 9500201, 9679762]
SP1 (Transcription factor Sp1) induces transcription of MMP9 [DoRothEA-A, ExTRI, ORegAnno, RegNetwork, TFactS, TRED, TRRD, TRRUST, DoRothEA confidence A; PMID 11060311, 11830485, 17049831, 18028425, 18357389, 19616522, 20529870, 20638438, 21840940, 21963718, 23799155, 24755270, 7860222, 8226872, 9150367, 9514098, 9520415, 9748266]
JUN (Transcription factor Jun) activates (majority of sources) or inhibits MMP9 [DoRothEA-A, ExTRI, IntAct, KEGG, KEGG-MEDICUS, NTNU.Curated, ORegAnno, PAZAR, RegNetwork, TFactS, TRED, TRRD, TRRUST, DoRothEA confidence A; PMID 10935492, 11326313, 11429784, 11774399, 15708369, 15777790, 15949416, 16014933, 16554298, 16798740, 17572495, 18809380, 19455716, 21474819, 21963718, 23176293, 9136992]
FOS (Protein c-Fos) activates (majority of sources) or inhibits MMP9 [ExTRI, GEREDB, KEGG, KEGG-MEDICUS, NTNU.Curated, PAZAR, TRRUST, DoRothEA confidence A; PMID 10935492, 11774399, 12032150, 15319566, 16554298, 16882662, 18809380, 21047770, 21238464, 21474819, 21940623, 23176293, 23508111, 23955082, 24173318, 9136992]
ETS1 (Protein C-ets-1) induces transcription of MMP9 [ExTRI, KEGG, NTNU.Curated, PAZAR, RegNetwork, SIGNOR, TFactS, TRED, TRRD, TRRUST, DoRothEA confidence A; PMID 10949659, 11556732, 15949416, 16722933, 22206665, 22270366]
FOSL1 (Fos-related antigen 1) induces transcription of MMP9 [ExTRI, NTNU.Curated, TFe, DoRothEA confidence A; PMID 15319566, 16554298, 17572495, 22514284, 22514348]
STAT1 (Signal transducer and activator of transcription 1-alpha/beta) represses transcription of MMP9 [ExTRI, GEREDB, NTNU.Curated, ReMap, TRRUST, DoRothEA confidence A; PMID 10817568, 15247301, 18028425, 19616522, 19965686]
NR3C1 (Glucocorticoid receptor) represses transcription of MMP9 [ExTRI, GEREDB, NTNU.Curated; PMID 10597035, 15578335, 18722610, 9488041]
PPARG (Peroxisome proliferator-activated receptor gamma) represses transcription of MMP9 [ExTRI, NTNU.Curated, RegNetwork, TRED, TRRUST, DoRothEA confidence A; PMID 20021931, 22207709, 22472882, 9665460]
ETV4 (ETS translocation variant 4) induces transcription of MMP9 [ExTRI, NTNU.Curated, RegNetwork, TRED, DoRothEA confidence D; PMID 22610349, 23161884, 8570199]
PPARA (Peroxisome proliferator-activated receptor alpha) represses transcription of MMP9 [GEREDB, RegNetwork, TRED, TRRUST, DoRothEA confidence A; PMID 17077283, 19576184, 21840940]
SMAD3 (SMAD family member 3) activates (majority of sources) or inhibits MMP9 [ExTRI, NTNU.Curated, RegNetwork, TFactS, TRED, TRRUST, DoRothEA confidence A; PMID 15086314, 16619037, 23161884]
TFAP2A (Transcription factor AP-2-alpha) activates (majority of sources) or inhibits MMP9 [ExTRI, TRRUST, DoRothEA confidence D; PMID 14673159, 17224907, 9748266]
ELK1 (ETS domain-containing protein Elk-1) induces transcription of MMP9 [ExTRI, NTNU.Curated; PMID 18240315, 19554388]
ETS2 (Protein C-ets-2) induces transcription of MMP9 [ExTRI, RegNetwork, TRED, TRRUST, DoRothEA confidence A; PMID 12438253, 19411629]
FOXM1 (Forkhead box protein M1) induces transcription of MMP9 [GEREDB, NTNU.Curated; PMID 17804744, 19813088]
JUNB (Transcription factor JunB) represses transcription of MMP9 [ExTRI, GEREDB, NTNU.Curated; PMID 18976709, 20816750]
JUND (Transcription factor JunD) induces transcription of MMP9 [ExTRI, GEREDB, NTNU.Curated; PMID 20816750, 9136992]
KLF6 (Krueppel-like factor 6) represses transcription of MMP9 [DoRothEA-A, ExTRI, HTRI, HTRIdb, TRRUST, DoRothEA confidence A; PMID 17071613, 22211962]
MAZ (Myc-associated zinc finger protein) induces transcription of MMP9 [ExTRI, GOA, TRRUST, DoRothEA confidence D; PMID 16148153, 25487955]
PAX6 (Paired box protein Pax-6) induces transcription of MMP9 [ExTRI, Pavlidis2021; PMID 10885745, 14673159]
PPARD (Peroxisome proliferator-activated receptor delta) induces transcription of MMP9 [ExTRI, GEREDB, NTNU.Curated; PMID 12419217, 21496113]
RUNX2 (Runt-related transcription factor 2) induces transcription of MMP9 [ExTRI, GEREDB, NTNU.Curated; PMID 16166639, 19915614]
SIRT1 (NAD-dependent protein deacetylase sirtuin-1) represses transcription of MMP9 [TRRUST; PMID 19376817, 21474819]
SPDEF (SAM pointed domain-containing Ets transcription factor) represses transcription of MMP9 [ExTRI, GEREDB, SIGNOR, TRRUST, DoRothEA confidence D; PMID 20550708, 22761428]
SRF (Serum response factor) induces transcription of MMP9 [ExTRI, NTNU.Curated, TRRUST, DoRothEA confidence D; PMID 19724058, 23508111]
STAT3 (Signal transducer and activator of transcription 3) activates (majority of sources) or inhibits MMP9 [ExTRI, NTNU.Curated, TRRUST, DoRothEA confidence D; PMID 17572495, 20067773]
CIITA (MHC class II transactivator) represses transcription of MMP9 [TRRUST; PMID 15247301]
CITED2 (Cbp/p300-interacting transactivator 2) induces transcription of MMP9 [NTNU.Curated, TFactS; PMID 16619037]
CREB1 (Cyclic AMP-responsive element-binding protein 1) induces transcription of MMP9 [ExTRI, NTNU.Curated; PMID 18028425]
CTNNB1 (Catenin beta-1) induces transcription of MMP9 [TFactS; PMID 17306568]
ELF3 (ETS-related transcription factor Elf-3) represses transcription of MMP9 [ExTRI, GEREDB, TRRUST, DoRothEA confidence D; PMID 18302674]
ELF4 (ETS-related transcription factor Elf-4) represses transcription of MMP9 [TRRUST, DoRothEA confidence D; PMID 12438253]
EP300 (Histone acetyltransferase p300) induces transcription of MMP9 [TRRUST; PMID 18985009]
FOXP3 (Forkhead box protein P3) represses transcription of MMP9 [ExTRI, NTNU.Curated; PMID 24155921]
HDAC1 (Histone deacetylase 1) represses transcription of MMP9 [TRRUST; PMID 22879913]
IKBKB (Inhibitor of nuclear factor kappa-B kinase subunit beta) represses transcription of MMP9 [TRRUST; PMID 18600306]
IRF1 (Interferon regulatory factor 1) induces transcription of MMP9 [ARACNe-GTEx, ExTRI, TRRUST, DoRothEA confidence D; PMID 12105194]
KLF5 (Krueppel-like factor 5) induces transcription of MMP9 [ExTRI, NTNU.Curated, TRRUST, DoRothEA confidence D; PMID 18617520]
KLF8 (Krueppel-like factor 8) induces transcription of MMP9 [ExTRI, TRRUST, DoRothEA confidence D; PMID 21151179]
MAL (Myelin and lymphocyte protein) regulates transcription of MMP9 [TRRUST; PMID 19724058]
MTA1 (Metastasis-associated protein MTA1) induces transcription of MMP9 [ExTRI, TRRUST; PMID 12431981]
NCOR2 (Nuclear receptor corepressor 2) induces transcription of MMP9 [ExTRI, NTNU.Curated; PMID 22207709]
NFKB2 (Nuclear factor NF-kappa-B p100 subunit) induces transcription of MMP9 [ExTRI, NTNU.Curated; PMID 19219072]
NFKBIA (NF-kappa-B inhibitor alpha) regulates transcription of MMP9 [TRRUST; PMID 11376631]
RUNX3 (Runt-related transcription factor 3) represses transcription of MMP9 [ARACNe-GTEx, TRRUST, DoRothEA confidence A; PMID 21128246]
SNAI2 (Zinc finger protein SNAI2) induces transcription of MMP9 [SIGNOR, TRRUST, DoRothEA confidence D; PMID 22074556]
SP2 (Transcription factor Sp2) represses transcription of MMP9 [DoRothEA-A, ExTRI, HTRI, HTRIdb, TRRUST, DoRothEA confidence A; PMID 17071613]
YY1 (Transcriptional repressor protein YY1) represses transcription of MMP9 [ExTRI, NTNU.Curated; PMID 18940814]
Transcription factors without a cited paper, each regulates transcription of MMP9: ERG [IntAct, RegNetwork, TRED, DoRothEA confidence A]; MAFB [HOCOMOCO, IntAct, DoRothEA confidence C]
hsa-miR-491 targets the mRNA of MMP9 [miRTarBase; PMID 21831363, 23725476, 27023472, 34664683]
hsa-miR-204-5p targets the mRNA of MMP9 [miRTarBase, miRecords; PMID 28280358, 37372062, 20369013]
hsa-miR-143 targets the mRNA of MMP9 [miRTarBase, ncRDeathDB; PMID 26722463, 25270212]
hsa-miR-21 targets the mRNA of MMP9 [miRTarBase, ncRDeathDB; PMID 33312752, 21426775]
hsa-miR-451a targets the mRNA of MMP9 [miRTarBase, ncRDeathDB; PMID 20816946, 24841638]
hsa-miR-451b targets the mRNA of MMP9 [ncRDeathDB; PMID 20816946, 24841638]
hsa-let-7e-5p targets the mRNA of MMP9 [miRTarBase; PMID 24503540]
hsa-miR-133b targets the mRNA of MMP9 [miRTarBase; PMID 24714873]
hsa-miR-140-3p targets the mRNA of MMP9 [miRTarBase; PMID 32194906]
hsa-miR-143* targets the mRNA of MMP9 [ncRDeathDB; PMID 25270212]
hsa-miR-149 targets the mRNA of MMP9 [miRTarBase; PMID 31956374]
hsa-miR-194-3p targets the mRNA of MMP9 [miRTarBase; PMID 34239873]
hsa-miR-21* targets the mRNA of MMP9 [ncRDeathDB; PMID 21426775]
hsa-miR-29b targets the mRNA of MMP9 [miRTarBase; PMID 23354167]
hsa-miR-330-5p targets the mRNA of MMP9 [miRTarBase; PMID 32665904]
hsa-miR-338 targets the mRNA of MMP9 [miRTarBase; PMID 21671467]
hsa-miR-449 targets the mRNA of MMP9 [ncRDeathDB; PMID 25487955]
hsa-miR-516a-5p targets the mRNA of MMP9 [miRTarBase; PMID 33377649]
hsa-miR-518a-5p targets the mRNA of MMP9 [miRTarBase; PMID 37132750]
hsa-miR-542-3p targets the mRNA of MMP9 [miRTarBase; PMID 33785768]
Cleavage at Ala93 by MMP26 [HPRD; PMID 12586837]
Binding partners, no direction known: BTC [HPRD, SPIKE; PMID 10706134, 16189514]; CEBPB [KEGG]; COL1A1 [HPRD, SPIKE; PMID 9878537, 16189514]; COL1A2 [HINT, HPRD; PMID 19010413, 9878537]; COL4A2 [HINT, HPRD; PMID 33961781, 9878537]; COL4A6 [HPRD, SPIKE; PMID 9878537, 16189514]; CXCL6 [HINT, InnateDB; PMID 12950257, 18660381]; LCN2 [HINT, HPRD, InnateDB; PMID 17721627, 17907186, 10339412, 1281792]; MMP7 [HPRD, SPIKE; PMID 7896811, 16189514]; MMP9 [DIP, HINT, HPRD, IntAct; PMID 17937912, 18077379, 12051944, 12126625, 17599356, 23567804, 23601700, 24583051, 26263024, 26871660, 28235803, 37952596]; PRSS2 [HINT, HPRD; PMID 9261109, 9578462]

Intercellular roles and location: ecm, ecm regulator, extracellular, intracellular, receptor, secreted, secreted enzyme, secreted peptidase
SIGNOR pathways: Chemokines PDAC
NetPath pathways: Advanced glycation end-products (AGE/RAGE)